# The Plantaricin EF (Plantaricin EF) Family (TC 1.C.29)

Transporter Classification Database family. Class 1: Channels/Pores; subclass 1.C: Pore-Forming Toxins (Proteins and Peptides). Superfamily: EF Bacterial Bacteriocin (BB) Superfamily. 3 transport systems.

1.C.29.1.1  Cation-selective class IIb two peptide bacteriocin, plantaricin EF (Oppegard et al., 2007). Causes loss of the pmf, K+ release and initiation of apoptosis in Candida species (Sharma and Srivastava 2014). The 3-d structure is known (Fimland et al. 2008).
Example: PlnE and PlnF of Lactobacillus plantarum [Gram-positive bacteria]
Substrates: potassium(1+), hydron, cation
Proteins: P71470 - PlnE aka LP_0422 - Lactobacillus plantarum - Secreted; P71469 - Bacteriocin - Lactobacillus plantarum
Structures: 2JUI, 2RLW
PMIDs: 8117074, 8817486, 8755874, 18193201, 18819721, 12566566, 14973042

1.C.29.1.2  Plantaricin E, PlnE of 54 aas and 1 TMS.
Example: PlnE of Lactobacillus plantarum 16
Substrates: water, molecule, polyelectrolyte macromolecule
Protein: R9X2Y5 - Bacteriocin peptide PlnE - Lactobacillus plantarum 16 - 1 TMS

1.C.29.1.3  Uncharacterized bacteriocin of 46 aas and 1 TMS
Example: Bacteriocin of Enterococcus pallens
Substrates: water, molecule, polyelectrolyte macromolecule
Protein: R2S6C2 - Bacteriocin-type signal sequence - Enterococcus pallens ATCC BAA-351